Gliquidone (INN)
KEGG drug D02430
Also called: Glurenorm (TN)

[Properties]
* Formula: C27H33N3O6S
* Exact mass: 527.2090
* Mol weight: 527.63

[Efficacy]
* Antidiabetic, Hypoglycemic, Sulfonylurea receptor agonist

[Targets]
* ABCC8 (SUR1)

[Pathways of the targets]
* ABC transporters (hsa02010)
* Insulin secretion (hsa04911)
* Type II diabetes mellitus (hsa04930)

[Interactions]
* Drug interaction

[Class]
* Antidiabetic agent
* DG01508  Sulfonylurea receptor agonist
* DG01734  Sulfonylurea
* DG02044  Hypoglycemic agent
* DG01734  Sulfonylurea

[Classification]
* Anatomical Therapeutic Chemical (ATC) classification > A ALIMENTARY TRACT AND METABOLISM > A10 DRUGS USED IN DIABETES > A10B BLOOD GLUCOSE LOWERING DRUGS, EXCL. INSULINS > A10BB Sulfonylureas > A10BB08 Gliquidone
* Drug groups > Antidiabetic agent > DG01508  Sulfonylurea receptor agonist > DG01734  Sulfonylurea
* Drug groups > Antidiabetic agent > DG02044  Hypoglycemic agent > DG01734  Sulfonylurea
* Target-based classification of drugs > Transporters > ABC transporters > ABCC subfamily > ABCC8 (SUR1)

[Comment]
* Sulfonylurea
* ATC code: A10BB08

[Cross-references]
* CAS: 33342-05-1
* PubChem: 7849488
* LigandBox: D02430
* NIKKAJI: J19.880C
